tributyl phosphate
Oryzias latipes, Comparative Toxicogenomics Database, MeSH C009524

Tributyl phosphate results in increased expression of mRNA:
- ACHE, SHH (PMID 27146889)

Tributyl phosphate results in increased activity of protein:
- ACHE (PMID 27146889)

Effects on cell and tissue processes:
- tributyl phosphate affects embryo development, in Embryo, Nonmammalian (PMID 27146889)
- tributyl phosphate results in decreased hatching, in Embryo, Nonmammalian, Ovum (PMID 27146889)
- tributyl phosphate affects locomotion involved in locomotory behavior, in Embryo, Nonmammalian (PMID 27146889)
- tributyl phosphate affects regulation of heart rate, in Embryo, Nonmammalian (PMID 27146889)
- tributyl phosphate affects swimming, in Embryo, Nonmammalian (PMID 27146889)
